PEP1 (SGD:S000000113)
GO-CAM causal activity model. Organism: Saccharomyces cerevisiae S288C.

Annotated activities:
- PEP1 acts in pexophagy [PMID 31332264]
- PEP1 acts in vacuolar transport [PMID 8187177]
- PEP1 acts in mitophagy [PMID 31332264]
- PEP1 acts in protein targeting to vacuole [PMID 8187177]
- PEP1 has vacuolar sorting signal receptor activity [PMID 8187177]
Other statements:
- PEP1 (located in Golgi apparatus) [PMID 20936498]
- PEP1 (located in fungal-type vacuole) [PMID 26928762]